EC 1.7.2.7: hydrazine synthase

Reaction catalysed:
- hydrazine + 3 Fe(III)-[cytochrome c] + H2O = nitric oxide + 3 Fe(II)-[cytochrome c] + NH4(+) + 2 H(+)
Comments:
- The enzyme, characterized from anaerobic ammonia oxidizers (anammox bacteria), is one of only a few enzymes that are known to form an N-N bond (other examples include EC 1.7.1.14 and EC 4.8.1.1).
- The enzyme from the bacterium Candidatus Kuenenia stuttgartiensis is heterotrimeric and contains multiple c-type cytochromes.
Class: Oxidoreductases (EC 1.-.-.-) > Acting on other nitrogenous compounds as donors (EC 1.7.-.-) > With a cytochrome as acceptor (EC 1.7.2.-)
Rhea reactions: hydrazine + 3 Fe(III)-[cytochrome c] + H2O = nitric oxide + 3 Fe(II)-[cytochrome c] + NH4(+) + 2 H(+) (RHEA:49816)
Cofactors recorded on its proteins: heme c (2)
Pathways recorded on its proteins:
- Nitrogen metabolism (2)

Swiss-Prot proteins (2 in 1 organisms):
- Kuenenia stuttgartiensis: kuste2861 (Q1Q0T2), kuste2860 (Q1Q0T3)
